YNCC0005W (SGD:S000006668)
Organism: Saccharomyces cerevisiae S288C
Type: Gene Ontology causal activity model

Annotated activities:
- YNCC0005W acts in translational elongation [curator inference: PMID 9023104]
- YNCC0005W has triplet codon-amino acid adaptor activity [match to sequence model: PMID 9023104]
Other statements:
- YNCC0005W (located in cytosol) [curator inference: PMID 9023104]